Equation: (1H-pyrrole-2-carbonyl)-[peptidyl-carrier protein] + 2 FADH2 + 2 chloride + 2 O2 = (4,5-dichloro-1H-pyrrole-2-carbonyl)-[peptidyl-carrier protein] + 2 FAD + 4 H2O
Left side:
- (1H-pyrrole-2-carbonyl)-[peptidyl-carrier protein]: GENERIC:14110; reactive part O-[S-(1H-pyrrole-2-carbonyl)pantetheine-4'-phosphoryl]serine residue (CHEBI:138623)
- 2 x FADH2 [FADH2(2−)]: CHEBI:58307; formula C27H33N9O15P2, charge -2; SMILES Cc1cc2c(cc1C)N(C[C@H](O)[C@H](O)[C@H](O)COP(=O)([O-])OP(=O)([O-])OC[C@H]1O[C@@H](n3cnc4c(N)ncnc43)[C@H](O)[C@@H]1O)c1[nH]c(=O)[nH]c(=O)c1N2
- 2 x chloride: CHEBI:17996; formula Cl, charge -1; SMILES [Cl-]
- 2 x O2 [dioxygen]: CHEBI:15379; formula O2, charge 0; SMILES O=O
Right side:
- (4,5-dichloro-1H-pyrrole-2-carbonyl)-[peptidyl-carrier protein]: GENERIC:14498; reactive part O-[S-(4,5-dichloropyrrole-2-carbonyl)pantetheine-4'-phosphoryl]serine residue (CHEBI:140219)
- 2 x FAD [FAD(3−)]: CHEBI:57692; formula C27H30N9O15P2, charge -3; SMILES Cc1cc2nc3c(=O)[n-]c(=O)nc-3n(C[C@H](O)[C@H](O)[C@H](O)COP(=O)([O-])OP(=O)([O-])OC[C@H]3O[C@@H](n4cnc5c(N)ncnc54)[C@H](O)[C@@H]3O)c2cc1C
- 4 x H2O [water]: CHEBI:15377; formula H2O, charge 0; SMILES O
Reaction SMILES (left to right): *N[C@@H](COP(=O)([O-])OCC(C)(C)[C@@H](O)C(=O)NCCC(=O)NCCSC(=O)C1=CC=CN1)C(*)=O.CC1=CC2=C(C=C1C)N(C[C@H](O)[C@H](O)[C@H](O)COP(=O)([O-])OP(=O)([O-])OC[C@H]1O[C@@H](N3C=NC4=C3N=CN=C4N)[C@H](O)[C@@H]1O)C1=C(N2)C(=O)NC(=O)N1.CC1=CC2=C(C=C1C)N(C[C@H](O)[C@H](O)[C@H](O)COP(=O)([O-])OP(=O)([O-])OC[C@H]1O[C@@H](N3C=NC4=C3N=CN=C4N)[C@H](O)[C@@H]1O)C1=C(N2)C(=O)NC(=O)N1.[Cl-].[Cl-].O=O.O=O>>*N[C@@H](COP(=O)([O-])OCC(C)(C)[C@@H](O)C(=O)NCCC(=O)NCCSC(=O)C1=CC(Cl)=C(Cl)N1)C(*)=O.CC1=CC2=C(C=C1C)N(C[C@H](O)[C@H](O)[C@H](O)COP(=O)([O-])OP(=O)([O-])OC[C@H]1O[C@@H](N3C=NC4=C3N=CN=C4N)[C@H](O)[C@@H]1O)C1=NC(=O)[N-]C(=O)C1=N2.CC1=CC2=C(C=C1C)N(C[C@H](O)[C@H](O)[C@H](O)COP(=O)([O-])OP(=O)([O-])OC[C@H]1O[C@@H](N3C=NC4=C3N=CN=C4N)[C@H](O)[C@@H]1O)C1=NC(=O)[N-]C(=O)C1=N2.[H]O[H].[H]O[H].[H]O[H].[H]O[H]
Status: approved, chemically balanced.

Enzymes curated in Swiss-Prot (1 proteins, 1 organisms):
- Pseudomonas fluorescens (strain ATCC BAA-477 / NRRL B-23932 / Pf-5): pltA (Q4KCZ0; physiological direction left-to-right; experimental; PMID:16162666)

Literature: PMID:26416533, PMID:16162666, PMID:10094695

Enzyme classification: EC 1.14.19.56, 1H-pyrrole-2-carbonyl-[peptidyl-carrier protein] chlorinase
Cross-references: MetaCyc RXN-19067; KEGG R12023
Comment: Multi-step reaction: RHEA:56384 and RHEA:56388
Rhea entry RHEA:56380.
